Organism: Vibrio cholerae serotype O1 (strain M66-2)

Sub-pathway: L-ectoine from L-aspartate 4-semialdehyde
Step 3 of 3: L-ectoine synthase, gene ectC (VCM66_A0782), UniProt C3LW87, EC 4.2.1.108
  (2S)-4-acetamido-2-aminobutanoate = L-ectoine + H2O [RHEA:17281]
  Function: Catalyzes the circularization of gamma-N-acetyl-alpha,gamma-diaminobutyric acid (ADABA) to ectoine (1,4,5,6-tetrahydro-2-methyl-4-pyrimidine carboxylic acid), which is an excellent osmoprotectant.
  Evidence for the pathway: by sequence model

Pathway: ectoine biosynthesis (amine and polyamine biosynthesis) in Vibrio cholerae serotype O1 (strain M66-2).
